TCA cycle;Alanine and aspartate metabolism in Chlamydomonas reinhardtii
Subsystem of iRC1080, a genome-scale metabolic model of Chlamydomonas reinhardtii. It holds 1 reaction and 1 gene.

1. Pyruvate carboxylase, EC 6.4.1.1
   ATP + Bicarbonate + Pyruvate <-> ADP + H+ + Oxaloacetate + Phosphate  (cytosol)
   Genes: CRv4_Au5_s6_g12571_t1